A drug

Properties
- Formula: C13H22N4O7
- Exact mass: 346.1488
- Mol weight: 346.34

Efficacy
- Antiviral, Neuraminidase inhibitor

Targets
- Influenza A/B virus neuraminidase

Pathways of the targets
- Viral genome structure (ko03230)
- Influenza A (ko05164)

Class
- Antiviral
- DG03029  Anti-influenza virus agent
- DG02842  Neuraminidase inhibitor

The drug described above: Laninamivir (INN)
KEGG drug D09410

Classification
- Anatomical Therapeutic Chemical (ATC) classification > J ANTIINFECTIVES FOR SYSTEMIC USE > J05 ANTIVIRALS FOR SYSTEMIC USE > J05A DIRECT ACTING ANTIVIRALS > J05AH Neuraminidase inhibitors > J05AH04 Laninamivir
- Drug groups > Antiviral > DG03029  Anti-influenza virus agent > DG02842  Neuraminidase inhibitor > DG01201  Laninamivir
- Antimicrobials > Antivirals > Virus release inhibitor > Neuraminidase inhibitor
- Prodrugs [br08324.html]

Comment
- Same as: C21557
- ATC code: J05AH04
- Chemical structure group: DG01201
- Product (DG01201): D09547<JP>

Cross-references
- CAS: 203120-17-6
- PubChem: 96026090
- ChEBI: 177801
- PDB-CCD: LNV[PDBj]
- LigandBox: D09410
